Pathway figure: Hypothetical Conserved Pathway for MANF-1 regulation of IRE-1 bifurcation
Paper: MANF deletion abrogates early larval Caenorhabditis elegans stress response to tunicamycin and Pseudomonas aeruginosa. Jessica H. Hartman, et al. Eur J Cell Biol. ;98(5-8):151043-151043. PMC7336501, F5
Text mining of the figure suggests these Caenorhabditis elegans genes: manf-1, hsp-3, hsp-4, atf-6, ire-1, pek-1, xbp-1

Caption: ER stress activates the regulators of UPR (atf-6, ire-1 and pek-1) and the data presented herein support a role for manf-1 in the regulation of the ire-1 arm of the unfolded protein response (UPR) by acting as both a negative regulator of xbp-1 transcriptional activation and a positive regulator of innate immunity factors in response to tunicamycin.m. ER stress and protein misfolding activate the ire-1 pathway by dissociating hsp-3/4 from ire-1 allowing ire-1 to become phosphorylate (yellow circles) leading to activation of xbp-1 as well as of other transcriptional factors. We also suggest a conserved feedback loop whereby ER stress and xbp-1 activation results in increased manf-1 expression (as also reported in mammalian cell culture ()), suppressing further xbp-1 activation and acting as a negative regulator of the UPR.
